Ortholog: L-idonate 5-dehydrogenase
KEGG ortholog K19635
EC: 1.1.1.366

[Functional classification]
- KEGG Orthology (KO) > Not Included in Pathway or Brite > Unclassified: metabolism > Enzymes with EC numbers
- Enzymes > 1. Oxidoreductases > 1.1  Acting on the CH-OH group of donors > 1.1.1  With NAD+ or NADP+ as acceptor > 1.1.1.366  L-idonate 5-dehydrogenase (NAD+)

[References]
- DeBolt S et al. L-tartaric acid synthesis from vitamin C in higher plants. Proc Natl Acad Sci U S A 103:5608-13 (2006) doi:10.1073/pnas.0510864103
